Methoxyneurosporene (cpd14626) in ModelSEED biochemistry

formula C41H62O, charge 0, mass 570.0; SMILES COC(C)(C)CCC/C(C)=C/CC/C(C)=C/C=C/C(C)=C/C=C/C=C(C)/C=C/C=C(C)/C=C/C=C(\C)CCC=C(C)C; InChIKey MIGOOPOGJJIWQY-HVJWYBOCSA-N

Synonyms: 3,4-Dihydrospheroidene

KEGG C15895; MetaCyc CPD-11469

Formed in:
- Chloroxanthin <=> Methoxyneurosporene (rxn07364, EC 2.1.1.-, 2.1.1.210)
- S-Adenosyl-L-methionine + Chloroxanthin <=> S-Adenosyl-homocysteine + H+ + Methoxyneurosporene (rxn39819)
Consumed in:
- O2 + Methoxyneurosporene + Donor-H2 <=> 2 H2O + Spheroidene + Acceptor (rxn21021, EC 1.14.99.-)